MNXR119547: reaction in the MetaNetX namespace

Reaction: 3-benzyl-3,6 -disulfide-6-(hydroxymethyl)-diketopiperazine (MNXM147772) = N-desmethyl-gliotoxin (MNXM148371)
Not balanced or not checked.
Compounds:
- 3-benzyl-3,6 -disulfide-6-(hydroxymethyl)-diketopiperazine (MNXM147772; metacycM:CPD-17050), C12H12N2O3S2, charge 0, SMILES O=C1N[C@@]2(CC3=CC=CC=C3)SS[C@]1(CO)NC2=O
- N-desmethyl-gliotoxin (MNXM148371; metacycM:CPD-17051), C12H12N2O4S2, charge 0, SMILES O=C1N2[C@H]3C(=CC=C[C@@H]3O)C[C@@]23SS[C@]1(CO)NC3=O

The same reaction in each source database:
- MetaCyc RXN-15685: 3-benzyl-3,6 -disulfide-6-(hydroxymethyl)-diketopiperazine => N-desmethyl-gliotoxin
- ModelSEED rxn47443: 3-benzyl-3,6 -disulfide-6-(hydroxymethyl)-DKP = N-desmethyl-gliotoxin
